Organism: Homo sapiens
Source: DisGeNet, disease

Members (9):
1. DTX1, ERBB2, GDNF, H3-3A, H3C11, HES1, HEY1, IDH1, IDH2

Category: Well Differentiated Oligodendroglioma